# RPS6KB1
Organism: Homo sapiens
Modification: phosphorylation
Protein name: Ribosomal protein S6 kinase beta-1

Substrates and sites (the sources may list a subunit or partner of the modifying enzyme):
1. BACH2: Ser521 [PhosphoSite]
2. CAD: Ser1859 [HPRD, PhosphoSite, REACH, SIGNOR, phosphoELM; PMID 23429703, 25061101]
3. CCT2: Ser260 [HPRD, PhosphoSite, REACH, SIGNOR; PMID 19332537, 21440620]
4. DEPTOR: Ser286 [PhosphoSite, REACH, SIGNOR; PMID 22017876]; Ser287 [PhosphoSite, REACH, SIGNOR; PMID 22017876]; Ser291 [PhosphoSite, REACH, SIGNOR; PMID 22017876]
5. EEF2K: Ser366 [HPRD, KEA, NCI-PID, PhosphoSite, REACH, Reactome, SIGNOR, Sparser, dbPTM; PMID 11171059, 11500364, 14709557, 15024086, 18583310, 21203441, 23102376]
6. EGLN1: Ser125 [PhosphoSite]
7. EIF4B: Ser422 [BEL-Large-Corpus, HPRD, KEA, NCI-PID, PhosphoNetworks, PhosphoSite, REACH, Reactome, SIGNOR, dbPTM, phosphoELM; PMID 16763566, 17924679, 18707149, 19651622, 19664995, 20068231, 15071500, 16083285, 15212693, 15507151, 16286006, 16404421, 22253885, 22579465, 23317821, 25220053, 29301334, 29494492, 29547541, 31106142, 19413330]
8. EPRS1: Ser999 [PhosphoSite, REACH, SIGNOR, Sparser; PMID 28178239, 29152905, 29420210, 34039958]
9. ESR1: Ser167 [HPRD, PhosphoSite, REACH, SIGNOR, Sparser, phosphoELM; PMID 19925796, 23460185, 29128895, 7838153]
10. FADD: Ser194 [KEA; PMID 10640736, 11034606, 15001534, 16061179]
11. FMR1: Ser500 [PhosphoSite, REACH, Sparser; PMID 24806451, 25268320, 27957526]
12. GLI1: Ser84 [PhosphoSite, REACH, RLIMS-P, SIGNOR, Sparser; PMID 22439934, 23880852, 24661902, 25134527, 25476449, 26512695, 28735864, 29163356, 30158435, 30558232, 30754706]
13. GSK3B: Ser9 [HPRD, PhosphoSite, REACH, Sparser, phosphoELM; PMID 25313141, 28926938]
14. H2BC3: Ser37 [PhosphoSite]
15. HSPB1: Ser15 [SIGNOR; PMID 19593530]; Ser78 [SIGNOR; PMID 19593530]; Ser82 [SIGNOR; PMID 19593530]
16. IRS1: Ser270 [HPRD, NCI-PID, PhosphoSite, SIGNOR, dbPTM, phosphoELM; PMID 18952604, 9312143]; Ser307 [HPRD, NCI-PID, PhosphoSite, REACH, RLIMS-P, SIGNOR, Sparser, dbPTM, phosphoELM; PMID 11287630, 15249583, 15306821, 15533996, 17709744, 18949383, 18952604, 20074531, 20932932, 21283818, 22523661, 23565163, 23898460, 23958494, 24068326, 25813876, 26926384, 27826244, 27898058, 28342808, 29738527, 30011848, 33574765]; Ser312 [PhosphoSite, REACH, Sparser; PMID 16953237, 19121779, 23006971, 24931005, 27889207]; Ser527 [HPRD, PhosphoSite, SIGNOR, phosphoELM; PMID 16914728, 18498745]; Ser616 [PhosphoSite]; Ser636 [HPRD, NCI-PID, PhosphoSite, REACH, SIGNOR, Sparser, phosphoELM; PMID 11287630, 15249583, 15306821, 17709744, 18952604, 23006971, 24815187, 24931005, 25472611, 25813876, 30011848, 33574765]; Ser639 [PhosphoSite, REACH, SIGNOR; PMID 15306821, 18498745, 18949383, 23006971, 24815187, 24931005, 30011848, 33574765]; Ser1101 [HPRD, NCI-PID, PhosphoSite, REACH, RLIMS-P, SIGNOR, Sparser, dbPTM, phosphoELM; PMID 11287630, 15249583, 15306821, 17709744, 18952604, 25379019, 26474286, 26926384, 27889207, 29496905, 29738527, 30296358, 30606258, 32998286, 33038072, 15364919, 17081983, 18220336, 19369195]
17. LTC4S: Ser36 [PhosphoSite, RLIMS-P, SIGNOR; PMID 27365393]
18. MAPT: Thr212 [KEA, PhosphoSite; PMID 16364302]; Ser214 [HPRD, KEA, PhosphoSite; PMID 16364302]; Ser262 [KEA, PhosphoSite; PMID 16364302]; Thr529 [HPRD; PMID 16364302]; Thr547 [HPRD, PhosphoSite, phosphoELM]; Ser549 [HPRD, PhosphoSite, phosphoELM]; Ser579 [HPRD; PMID 16364302]; Ser597 [HPRD, PhosphoSite, phosphoELM]
19. MRE11: Thr597 [PhosphoSite, REACH, SIGNOR; PMID 28967905]
20. MTOR: Thr2446 [HPRD, KEA, PhosphoNetworks, PhosphoSite, REACH, RLIMS-P, SIGNOR, phosphoELM; PMID 10910062, 15905173, 27072897]; Ser2448 [HPRD, KEA, PhosphoNetworks, PhosphoSite, REACH, RLIMS-P, Sparser, phosphoELM; PMID 10910062, 18691976, 19664994, 10567225, 15388791, 15899889, 15905173, 16297654, 18790744, 19053485, 19643477, 19799871, 21329734, 21763421, 22817638, 23273915, 23471000, 24590896, 25302072, 25316599, 26985829, 27072897, 27308310, 27935582, 28675026, 28700668, 29258892, 29611762, 29800814, 32854217, 33658929, 33671235]
21. MXD1: Ser145 [PhosphoSite, SIGNOR; PMID 18451027]
22. MXI1: Ser160 [REACH, RLIMS-P, SIGNOR, Sparser; PMID 29507620]
23. NCBP1: Ser7 [HPRD, PhosphoSite, dbPTM; PMID 10973943]; Thr21 [HPRD, PhosphoSite, dbPTM, phosphoELM; PMID 10973943, 18669648]; Ser22 [HPRD, PhosphoSite, dbPTM, phosphoELM; PMID 10973943, 18669648, 19690332]
24. NDRG2: Ser332 [HPRD, PhosphoSite, phosphoELM]; Ser350 [HPRD, PhosphoSite, phosphoELM]
25. PDCD4: Ser67 [KEA, NCI-PID, PhosphoSite, REACH, RLIMS-P, SIGNOR, Sparser, dbPTM, phosphoELM; PMID 16357133, 12482958, 17053147, 18296647, 19836969, 21378410, 24405715, 25573956, 28692058, 28899909, 29806708, 30760284, 32843616, 33148274, 34727092]; Ser457 [PhosphoSite, REACH, Sparser; PMID 19901084, 33148274]
26. PDPK1: Ser267 [KEA; PMID 9427642, 9445476]; Ser394 [KEA; PMID 9427642, 9445476]; Ser549 [SIGNOR; PMID 35318320]
27. PFKFB2: Ser466 [SIGNOR; PMID 2846551, 9211863]
28. PIP5K1C: Thr553 [PhosphoSite, SIGNOR; PMID 27780861]; Ser555 [PhosphoSite, SIGNOR; PMID 27780861]
29. POLDIP3: Ser383 [BEL-Large-Corpus, KEA, PhosphoNetworks, PhosphoSite, REACH, SIGNOR, dbPTM, phosphoELM; PMID 15341740, 23317821]; Ser385 [PhosphoSite, REACH, SIGNOR, dbPTM, phosphoELM; PMID 15341740, 23317821]
30. RICTOR: Thr1135 [PhosphoSite, REACH, RLIMS-P, SIGNOR, Sparser, dbPTM; PMID 19720745, 19995915, 20418915, 20501647, 20832730, 20849387, 21269838, 21438886, 21487027, 21805467, 22010859, 22193713, 22196333, 22443084, 22484804, 23317821, 23544169, 23615631, 23639840, 23898460, 24856037, 25049885, 25242279, 25596749, 25610711, 25738366, 26356562, 26779402, 27197158, 28280521, 28315487, 28342808, 28700668, 31088250, 31277692, 32899613, 32899862, 33544134]
31. RPS6: Ser235 [HPRD, KEA, PhosphoSite, REACH, Reactome, SIGNOR, Sparser, phosphoELM; PMID 15358595, 15471950, 16083285, 17081983, 17570479, 1985906, 86287375, 15809305, 22530122, 25889895, 27312851, 30595123, 33469301, 33778006, 17360704]; Ser236 [HPRD, KEA, PhosphoSite, REACH, Reactome, SIGNOR, Sparser, phosphoELM; PMID 15358595, 15471950, 16083285, 17081983, 17570479, 1985906, 92042229, 15809305, 20146692, 22530122, 25889895, 33469301, 17360704]; Ser240 [BEL-Large-Corpus, HPRD, PhosphoSite, REACH, Reactome, Sparser, phosphoELM; PMID 17360704, 21890410, 22530122, 24205356, 26824026, 27312851, 29892299, 32285908, 33469301]; Ser244 [BEL-Large-Corpus, HPRD, PhosphoSite, REACH, Reactome, Sparser, phosphoELM; PMID 17360704, 22530122, 26824026, 29892299, 33469301]
32. RPS6KA1: Ser380 [KEA; PMID 9430688]
33. RPS6KA3: Ser386 [KEA; PMID 10856237]
34. RPS6KB1: Thr412 [HPRD, KEA, PhosphoSite, REACH, phosphoELM; PMID 10601311, 11914378, 15388791, 15718470, 15809305, 16099428, 9271440, 15854902, 20656472, 21945951, 24650799, 25239872, 25423127, 28792981, 29156676, 31627130, 12183455]
35. SMN1: Ser49 [PhosphoSite]
36. SRPK2: Ser494 [PhosphoSite, REACH, RLIMS-P, SIGNOR, Sparser; PMID 29153836, 33808326]
37. STK11: Ser428 [HPRD, KEA, PhosphoSite, phosphoELM; PMID 11297520, 11853558]
38. TARBP2: Ser283 [PhosphoSite, SIGNOR; PMID 27407113]; Ser286 [SIGNOR; PMID 27407113]
39. TP63: Ser477 [SIGNOR; PMID 18769144]; Thr491 [SIGNOR; PMID 18769144]; Ser560 [PhosphoSite, SIGNOR; PMID 18769144]
40. TRIB2: Ser83 [PhosphoSite, RLIMS-P, SIGNOR; PMID 24089522]
41. URI1: Ser372 [PhosphoSite, REACH, SIGNOR, Sparser, dbPTM; PMID 17936702, 21397856]